A drug

Properties:
- Component: Calcium pantothenate, Riboflavin, Pyridoxine hydrochloride, Nicotinamide

Efficacy:
- Anti-inflammatory, Supplement (vitamin complex)

The drug described above: Calcium pantothenate, riboflavin, pyridoxine hydrochloride and nicotinamide
KEGG drug D04915
Also called: Pancal (TN)

Cross-references:
- PubChem: 17398217
